Regulator: TRIM26 (tripartite motif containing 26)
Species: Homo sapiens
Database: CollecTRI2
Regulator class: other regulator or complex
Content: signed links from curated resources and from text mining of abstracts (ExTRI2); counts in brackets are statements of an increase or a decrease

Activated targets (1):
- JUN (Jun proto-oncogene, AP-1 transcription factor subunit): GOA
